Mir5099 (MGI:MGI:4950417)
Organism: Mus musculus
Type: Gene Ontology causal activity model

Other statements:
- Mir5099 (part of RISC complex) [PMID 23185045]